Reaction: NADH (MNXM10) [side 1] + 2-oxoglutarate (MNXM1368744) [side 1] + CO2 (MNXM13) [side 2] = D-threo-isocitrate (MNXM162) [side 1] + NAD(+) (MNXM8) [side 1]
Mass and charge balanced. Transport between compartments.
Compounds:
- NADH (MNXM10; chebi:57945), C21H27N7O14P2, charge -2, SMILES NC(=O)C1=CN([C@@H]2O[C@H](COP(=O)([O-])OP(=O)([O-])OC[C@H]3O[C@@H](N4C=NC5=C4N=CN=C5N)[C@H](O)[C@@H]3O)[C@@H](O)[C@H]2O)C=CC1
- 2-oxoglutarate (MNXM1368744; chebi:16810), C5H4O5, charge -2, SMILES O=C([O-])CCC(=O)C(=O)[O-]
- CO2 (MNXM13; chebi:16526), CO2, charge 0, SMILES O=C=O
- D-threo-isocitrate (MNXM162; chebi:15562), C6H5O7, charge -3, SMILES O=C([O-])C[C@H](C(=O)[O-])[C@@H](O)C(=O)[O-]
- NAD(+) (MNXM8; chebi:57540), C21H26N7O14P2, charge -1, SMILES NC(=O)C1=CC=C[N+]([C@@H]2O[C@H](COP(=O)([O-])OP(=O)([O-])OC[C@H]3O[C@@H](N4C=NC5=C4N=CN=C5N)[C@H](O)[C@@H]3O)[C@@H](O)[C@H]2O)=C1

The same reaction in each source database:
- ModelSEED: NAD [inside] + D-threo-Isocitric acid [inside] = NADH [inside] + CO2 [outside] + 2-Oxoglutarate [inside]

Names: IsoCitDH

Source identifiers: ModelSEED rxn30716
MetaNetX MNXR179368
